RAB10 (RAB10, member RAS oncogene family)
Signalling relations curated in SPIKE. Organism: Homo sapiens.

- Member of: Rab GTPases (family)
- Interacts with: EPB41 (Y2H) [PMID 17145710]; AP1S1 (Y2H) [PMID 17145710, 17353931]; MTNR1A (Y2H) [PMID 17145710]; TRAF6 (Y2H) [PMID 17145710]; RAB8A (Y2H) [PMID 17145710, 17353931]; AURKA (Y2H) [PMID 17145710, 17353931]; SEPTIN9 (IP) [PMID 16169070]; DOK2 (Y2H) [PMID 17145710, 17353931]